Integrin signaling pathway and Notch signaling pathway involvement in tumor angiogenesis and EMT
The role of ADAM8 in intrahepatic cholangiocarcinoma. Xilin Cui, et al. Discov Oncol. 2026 Dec;17(NA). PMC12799872, F1

Overview of Integrin signaling pathway and Notch signaling pathway involvement in tumor angiogenesis and EMT. (A) Integrin signaling pathway in angiogenesis; (B) Integrin signaling pathway in EMT; (C) Notch signaling pathway in angiogenesis; (D) Notch signaling pathway in EMT

Candidate Homo sapiens genes, from OCR of the figure and alias matching: ILK, SMAD2, SMAD3, SMAD4, HEY
